A KEGG ortholog group

Reactions catalysed
  ATP + (R)-Mevalonate <=> ADP + (R)-5-Phosphomevalonate (R02245)

Pathways
  Terpenoid backbone biosynthesis (map00900)
  Metabolic pathways (map01100)
  Biosynthesis of secondary metabolites (map01110)
  Peroxisome (map04146)

Modules
  C5 isoprenoid biosynthesis, mevalonate pathway (M00095)
  C5 isoprenoid biosynthesis, mevalonate pathway, archaea (M00849)

Diseases
  Mevalonate kinase deficiency (H00206)
  Disseminated superficial actinic porokeratosis (DSAP) (H00791)
  Porokeratosis (H01933)

Functional classification
  Enzymes > 2. Transferases > 2.7  Transferring phosphorus-containing groups > 2.7.1  Phosphotransferases with an alcohol group as acceptor > 2.7.1.36  this ortholog

This ortholog is mevalonate kinase.
KEGG ortholog K00869
Symbol: MVK, mvaK1
EC: 2.7.1.36

Genes in model organisms
  Homo sapiens (human): MVK
  Mus musculus (house mouse): Mvk
  Drosophila melanogaster (fruit fly): Mvk
  Caenorhabditis elegans (nematode): mvk-1
  Saccharomyces cerevisiae (budding yeast): ERG12
  Arabidopsis thaliana (thale cress): MK
  Rattus norvegicus (rat): Mvk
  Danio rerio (zebrafish): mvk
  Schizosaccharomyces pombe (fission yeast): erg12
  Oryza sativa japonica (Japanese rice): 4348331

Cross-references
  COG: COG1577
  GO: 0004496

References
  Olivier LM and Krisans SK. Peroxisomal protein targeting and identification of peroxisomal targeting signals in cholesterol biosynthetic enzymes. Biochim Biophys Acta 1529:89-102 (2000) doi:10.1016/S1388-1981(00)00139-6
  Fu Z et al. Biochemical and structural basis for feedback inhibition of mevalonate kinase and isoprenoid metabolism. Biochemistry 47:3715-24 (2008) doi:10.1021/bi7024386
